ascofuranone biosynthetic gene cluster (FunBGCs FBGC00015)

Organism: Acremonium egyptiacum F-1392
Core enzymes: none

Genes, in cluster order
- ascJ (BBF25320.1; 296 aa, -): short-chain dehydrogenase/reductase AscJ
- ascI (BBF25321.1; 384 aa, +): epoxide hydrolase AscI
- ascH (BBF25322.1; 512 aa, +): cytochrome P450 monooxygenase AscH

References: PMID 30952781, doi:10.1073/pnas.1819254116